Target: MYBPH
Organism: Homo sapiens
Identifier: Q13203
Protein name: Myosin-binding protein H

Regulation collected from pathway and interaction resources:
AR (Androgen receptor) regulates transcription of MYBPH [HTRIdb; PMID 20610535]

Intercellular roles and location: intracellular